Type: synthetic organic

Targets:
mGlu4 receptor [GRM4] (agonist, non-selective; pEC50 6.5; human; PMID 9473604)
mGlu4 receptor [Grm4] (agonist, full agonist; pIC50 6.0-6.4; rat; PMID 8463825, 9144638, 8719808, 10187777)
mGlu6 receptor [GRM6] (agonist, full agonist; pEC50 6.7-7.3; human; PMID 11166323, 8389366, 9144651)
mGlu7 receptor [GRM7] (agonist, non-selective; pEC50 3.8; human; PMID 9473604)
mGlu7 receptor [GRM7] (agonist, full agonist; pKi 3.7; human; PMID 11138847)
mGlu8 receptor [GRM8] (agonist, full agonist, non-selective; pIC50 7.0-7.2; human; PMID 10216218)
mGlu8 receptor [Grm8] (agonist, full agonist; pEC50 6.2; rat; PMID 9016353)

Ligand: L-AP4